Organism: Mus musculus

Components:
- Smarca5 (SWI/SNF-related matrix-associated actin-dependent regulator of chromatin subfamily A member 5, UniProt Q91ZW3)
- Baz1b (Tyrosine-protein kinase BAZ1B, UniProt Q9Z277)

EC: 2.7.10.2, 3.6.4
Rhea reactions: RHEA:10596
Evidence: biological system reconstruction evidence based on orthology evidence used in manual assertion (ECO:0005544)
References: PMID 16514417, PMID 11980720, PMID 19092802, PMID 15543136

Complex: WICH chromatin remodelling complex
Complex Portal accession: CPX-841
Also called: Wbsc10:Smarca5; Wbscr10:Smarca5; Wbscr9:Smarca5; Wstf:Smarca5; Baz1b:Snf2h; Baz1b:Wcrf135; Wstf-Iswi ATP-dependent chromatin-remodelling complex

Chromatin remodeling complex required for maintaining chromatin structure by regulating the spacing of nuclesomes during replication. It is recruited to the replication foci through a direct interaction between the Baz1b subunit and the DNA clamp Pcna. It opens up chromatin after nucleosome assembly upstream of the replication fork and prevents aberrant heterochromatin formation shortly after DNA replication. The Baz1b subunit phosphorylates H2A.X Tyr-143 regulating the H2A.X DNA damage response.

Properties: The amino-terminal domain of Baz1b(1-345), including its WAC domain and the C-motif, is responsible for the tyrosine kinase activity. This domain shares no sequence homology to any known kinase fold. MW = 700KDa.

Gene Ontology: histone binding (GO:0042393); protein tyrosine kinase activity (GO:0004713); chromatin remodeling (GO:0006338); pericentric heterochromatin (GO:0005721); WICH complex (GO:0090535); negative regulation of mitotic chromosome condensation (GO:1905213); nucleus (GO:0005634); ATP binding (GO:0005524); ATPase activity (GO:0016887); cellular response to DNA damage stimulus (GO:0006974); ATPase-dependent chromatin remodeler activity (GO:0140658)